Caption: The L-Type PP of glucose metabolism. The pathway features reactions of arabinose 5-phosphate, d-glycero-d-ido-octulose and sedoheptulose mono- and bisphosphates together with new enzymes to catalyse their reactions (Williams and Clark ; Williams et al. ; Williams )
Paper: The metabolic significance of octulose phosphates in the photosynthetic carbon reduction cycle in spinach. John F. Williams, et al. Photosynth Res. 2006 Nov;90(2):125-148. PMC1779624, F1
Pathway figure: The L-Type PP of glucose metabolism
